# (Gal)1 (GlcNAc)4 (Man)3
KEGG glycan G00487

Properties:
- Mass: 1479.4
- Composition: (Gal)1 (GlcNAc)4 (Man)3

Cross-references:
- CCSD
- :
- 1485
- 6250
- 6265
- 6266
- 6268
- 6269
- 6270
- 6271
- 6272
- 6273
- 6274
- 6275
- 6276
- 6289
- 11703
- 18511
- 20591
- 21833
- 25347
- 29041
- 30886
- 32290
- 37134
- 37704
- GlyTouCan:
- G36859SD
- JCGGDB:
- JCGG-STR008106

References:
- Yamashita K et al. Characteristics of asparagine-linked sugar chains of sphingolipid activator protein 1 purified from normal human liver and GM1 gangliosidosis (type 1) liver. Biochemistry 29:3030-9 (1990) PMID:2110822
